Relations of Homo sapiens GSTT1 in KEGG, through Pathway Commons
The pairs below are inferred automatically from reactions and complexes. Any citations are for those, not for the pair itself.

GSTT1 catalyses a step that follows the step catalysed by GLO1; HAGH.
GSTT1 catalyses a step that precedes the step catalysed by GLO1.